MNXR174514: nucleoside-5'-phosphoacylate acylhydrolase

Reaction: 4-nitrophenol + nucleoside 5'-phosphate = P-Nitrophenyl-5-Nucleotides + H2O
Mass and charge balanced.
Compounds:
- 4-nitrophenol (MNXM526; chebi:57917), C6H4NO3, charge -1, SMILES O=[N+]([O-])C1=CC=C([O-])C=C1
- nucleoside 5'-phosphate (MNXM737906; chebi:16701), C5H9O6P*2, charge 0, SMILES [*][C@@H]1[C@H](O)[C@@H](COP(=O)(O)O)O[C@H]1[*]
- P-Nitrophenyl-5-Nucleotides (MNXM732288; seedM:cpd27770), C11H11NO8P*2, charge -1, SMILES [*][C@@H]1[C@H](O)[C@@H](COP(=O)([O-])OC2=CC=C([N+](=O)[O-])C=C2)O[C@H]1[*]
- H2O (WATER; mnx:WATER), H2O, charge 0, SMILES [H]O[H]
EC numbers: 3.6.1.24 (nucleoside phosphoacylhydrolase)

The same reaction in each source database:
- ModelSEED rxn18185 (nucleoside-5'-phosphoacylate acylhydrolase; 3.6.1.24-RXN.c; nucleoside phosphoacylhydrolase): H2O + P-Nitrophenyl-5-Nucleotides = H+ + PNP + Nucleoside-Monophosphates
